7,3'-dihydroxy-4'-methoxyisoflavone
Danio rerio, Comparative Toxicogenomics Database, MeSH C121707

7,3'-dihydroxy-4'-methoxyisoflavone results in increased expression of mRNA:
- flt1, vegfaa (PMID 20686605)
